Relations of Homo sapiens H4C13 in NCI Pathway Interaction Database, through Pathway Commons
These relations were computed from reaction records, so a cited paper may support only one of the underlying steps.

H4C13 has its state changed by HDAC10 [PMID 8843877, 9139820, 9150135, 9150137, 9651585, 9790534 and 51 more]; HDAC9.